SynGO synapse annotation of RPS18
GO-CAM causal activity model. Organism: Homo sapiens.
Rationale: Human PSD was isolated from neocortical biopsies of nine adults and subjected to mass-spectrometry analysis. Supplementary Table 12 lists 748 proteins that were detected in all three replicates ("consensus hPSD").. Experimental description: "Biopsies of adults"

Annotated activities:
1. activity of RPS18 [PMID 21170055]
   occurs in: postsynaptic density (part of neocortex) [PMID 21170055]

Gene products: RPS18